Relations of Homo sapiens LINC00641 in Comparative Toxicogenomics Database, through Pathway Commons

LINC00641 is affected by N,N-diethyl-m-toluamide [PMID 28991164]; aristolochic acid A [PMID 33212167]; cisplatin [PMID 27392435]; doxorubicin [PMID 29803840]; fipronil [PMID 28991164]; gold molecular entity [PMID 34973136]; methylisothiazolinone [PMID 31629900]; sodium arsenite [PMID 25879800]; sunitinib [PMID 31533062].